EC 2.3.1.67: 1-alkylglycerophosphocholine O-acetyltransferase (BRENDA) (part 3 of 3)

Protein in Bos taurus: studied in [Hurst 1997, Corl 2003]
Substrates and products in Bos taurus: acetyl-CoA + alkyl-sn-glycero-3-phosphocholine -> CoA + 2-acetyl-1-alkyl-sn-glycero-3-phosphocholine [Hurst 1997]
Metals and ions in Bos taurus: selenium (as a consequence of Se deficiency increased phospholipase D activity and phosphatidic acid production contribute to enhanced enzyme activity, which results in an overall increase in platelet activating factor. The regulation of enzyme activity by Se may constitute an important control mechanism for the maintenance of levels of platelet activating factor in endothelial cells) [Corl 2003]
Inhibitors (-) in Bos taurus: acetyl-salicylic acid (IC50: 1.52 mM) [Hurst 1997]; ascorbic acid (18.3% inhibition at 1 mM) [Hurst 1997]; baicalein (concentration dependent inhibition, IC50: 0.105 mM) [Hurst 1997]; ebselen (suppresses alkyl-2-acetyl-sn-glycero-3-phosphocholine synthesis by 7.7% and 26.6% in presence of glutathione) [Hurst 1997]; EDTA (67.9 and 72.7% inhibition at 0.5 and 1 mM respectively) [Hurst 1997]; Fe2+ (31% inhibition at 0.01 mM) [Hurst 1997]; gallic acid (5.3% inhibition at 0.1 mM) [Hurst 1997]; glutathione (suppresses alkyl-2-acetyl-sn-glycero-3-phosphocholine synthesis by 18.9%) [Hurst 1997]; H2O2 (8% inhibition at 1 mM) [Hurst 1997]; indomethacin (IC50: 0.26 mM) [Hurst 1997]; myricetin (suppresses alkyl-2-acetyl-sn-glycero-3-phosphocholine synthesis by 17%) [Hurst 1997]; nordihydroguaiaretic acid (concentration dependent inhibition, IC50: 0.075 mM) [Hurst 1997]; quercetin (suppresses alkyl-2-acetyl-sn-glycero-3-phosphocholine synthesis by 8.8%) [Hurst 1997]
IC50 in Bos taurus: 0.075 mM for nordihydroguaiaretic acid (concentration dependent inhibition, IC50: 0.075 mM) [Hurst 1997]; 0.105 mM for baicalein (concentration dependent inhibition, IC50: 0.105 mM) [Hurst 1997]; 0.26 mM for indomethacin (IC50: 0.26 mM) [Hurst 1997]; 1.52 mM for acetyl-salicylic acid (IC50: 1.52 mM) [Hurst 1997]
Localisation in Bos taurus: microsome [Hurst 1997]
Source tissue in Bos taurus: corneal epithelium [Hurst 1997]; aorta cell line [Corl 2003]; aorta endothelium [Corl 2003]
pH optimum in Bos taurus: 6.9 (assay at) [Hurst 1997]
Temperature optimum in Bos taurus: 37 °C (assay at) [Hurst 1997]
Names used in Bos taurus: lyso-PAF-AcT [Corl 2003]

Protein in Sus scrofa: studied in [Kume 1997]
Substrates and products in Sus scrofa: acetyl-CoA + 1-O-alkyl-sn-glycero-3-phosphocholine -> CoA + 2-acetyl-1-alkyl-6-phosphocholine [Kume 1997]
KM in Sus scrofa: 0.11 mM for acetyl-CoA [Kume 1997]
Source tissue in Sus scrofa: leukocyte [Kume 1997]
pH optimum in Sus scrofa: 7.4 (assay at) [Kume 1997]
Temperature optimum in Sus scrofa: 37 °C (assay at) [Kume 1997]

Protein in Mus musculus C57/BL6J: Lpcat2 (Q8BYI6) [Morimoto 2014]
Natural substrates and products in Mus musculus C57/BL6J: acetyl-CoA + 1-alkyl-sn-glycero-3-phosphocholine -> CoA + 2-acetyl-1-alkyl-sn-glycero-3-phosphocholine [Morimoto 2014]; LPCAT2 also possesses lysophosphatidylcholine acyltransferase, EC: 2.3.1.23, activity that catalyzes the incorporation of arachidonoyl-CoA into membrane phosphatidylcholine [Morimoto 2014]

Protein in Canis lupus familiaris: studied in [Gomez-Cambronero 1986]
Source tissue in Canis lupus familiaris: liver [Gomez-Cambronero 1986]

References:
[Gomez-Cambronero 1986] Gomez-Cambronero, J.; Velasco, S.; Sanchez-Crespo, M.; Vivanco, F.; Mato, J.M. Partial purification and characterization of 1-O-alkyl-2-lyso-sn-glycero-3-phosphocholine: acetyl-CoA acetyltransferase from rat spleen (1986), Biochem. J., 237, 439-445.
[Kume 1997] Kume, K.; Waga, I.; Shimizu, T. Microplate chromatography assay for acetyl-CoA: lysoplatelet-activating factor acetyltransferase (1997), Anal. Biochem., 246, 118-122.
[Hurst 1997] Hurst, J.S.; Bazan, H.E.P. The sensitivity of bovine corneal epithelial lyso-PAF acetyltransferase to cyclooxygenase and lipoxygenase inhibitors is independent of arachidonate metabolites (1997), J. Ocul. Pharmacol. Ther., 13, 415-426.
[Corl 2003] Corl, C.M.; Cao, Y.Z.; Cohen, Z.S.; Sordillo, L.M. Oxidant stress enhances Lyso-PAF-AcT activity by modifying phospholipase D and phosphatidic acid in aortic endothelial cells (2003), Biochem. Biophys. Res. Commun., 302, 610-614.
[Morimoto 2014] Morimoto, R.; Shindou, H.; Tarui, M.; Shimizu, T. Rapid production of platelet-activating factor is induced by protein kinase Calpha-mediated phosphorylation of lysophosphatidylcholine acyltransferase 2 protein (2014), J. Biol. Chem., 289, 15566-15576.